Equation: hexadecanoyl-[(hydroxy)phthioceranic acid synthase] + 7 (S)-methylmalonyl-CoA + 14 NADPH + 21 H(+) = C37-phthioceranyl-[(hydroxy)phthioceranic acid synthase] + 7 CO2 + 14 NADP(+) + 7 CoA + 7 H2O
Left side:
- hexadecanoyl-[(hydroxy)phthioceranic acid synthase]: GENERIC:15244; reactive part O-(S-hexadecanoylpantetheine-4'-phosphoryl)-L-serine residue (CHEBI:78483)
- 7 x (S)-methylmalonyl-CoA [(S)-methylmalonyl-CoA(5−)]: CHEBI:57327; formula C25H35N7O19P3S, charge -5; SMILES C[C@@H](C(=O)[O-])C(=O)SCCNC(=O)CCNC(=O)[C@H](O)C(C)(C)COP(=O)([O-])OP(=O)([O-])OC[C@H]1O[C@@H](n2cnc3c(N)ncnc32)[C@H](O)[C@@H]1OP(=O)([O-])[O-]
- 14 x NADPH [NADPH(4−)]: CHEBI:57783; formula C21H26N7O17P3, charge -4; SMILES NC(=O)C1=CN([C@@H]2O[C@H](COP(=O)([O-])OP(=O)([O-])OC[C@H]3O[C@@H](n4cnc5c(N)ncnc54)[C@H](OP(=O)([O-])[O-])[C@@H]3O)[C@@H](O)[C@H]2O)C=CC1
- 21 x H(+) [hydron]: CHEBI:15378; formula H, charge 1; SMILES [H+]
Right side:
- C37-phthioceranyl-[(hydroxy)phthioceranic acid synthase]: GENERIC:15246; reactive part O-(S-C37-phthioceranylpantetheine-4'-phosphoryl)-L-serine residue (CHEBI:142473)
- 7 x CO2 [carbon dioxide]: CHEBI:16526; formula CO2, charge 0; SMILES O=C=O
- 7 x CoA [coenzyme A(4−)]: CHEBI:57287; formula C21H32N7O16P3S, charge -4; SMILES CC(C)(COP(=O)([O-])OP(=O)([O-])OC[C@H]1O[C@@H](n2cnc3c(N)ncnc32)[C@H](O)[C@@H]1OP(=O)([O-])[O-])[C@@H](O)C(=O)NCCC(=O)NCCS
- 7 x H2O [water]: CHEBI:15377; formula H2O, charge 0; SMILES O
- 14 x NADP(+) [NADP(3−)]: CHEBI:58349; formula C21H25N7O17P3, charge -3; SMILES NC(=O)c1ccc[n+]([C@@H]2O[C@H](COP(=O)([O-])OP(=O)([O-])OC[C@H]3O[C@@H](n4cnc5c(N)ncnc54)[C@H](OP(=O)([O-])[O-])[C@@H]3O)[C@@H](O)[C@H]2O)c1
Reaction SMILES (left to right): *N[C@@H](COP(=O)([O-])OCC(C)(C)[C@@H](O)C(=O)NCCC(=O)NCCSC(=O)CCCCCCCCCCCCCCC)C(*)=O.C[C@@H](C(=O)[O-])C(=O)SCCNC(=O)CCNC(=O)[C@H](O)C(C)(C)COP(=O)([O-])OP(=O)([O-])OC[C@H]1O[C@@H](N2C=NC3=C2N=CN=C3N)[C@H](O)[C@@H]1OP(=O)([O-])[O-].C[C@@H](C(=O)[O-])C(=O)SCCNC(=O)CCNC(=O)[C@H](O)C(C)(C)COP(=O)([O-])OP(=O)([O-])OC[C@H]1O[C@@H](N2C=NC3=C2N=CN=C3N)[C@H](O)[C@@H]1OP(=O)([O-])[O-].C[C@@H](C(=O)[O-])C(=O)SCCNC(=O)CCNC(=O)[C@H](O)C(C)(C)COP(=O)([O-])OP(=O)([O-])OC[C@H]1O[C@@H](N2C=NC3=C2N=CN=C3N)[C@H](O)[C@@H]1OP(=O)([O-])[O-].C[C@@H](C(=O)[O-])C(=O)SCCNC(=O)CCNC(=O)[C@H](O)C(C)(C)COP(=O)([O-])OP(=O)([O-])OC[C@H]1O[C@@H](N2C=NC3=C2N=CN=C3N)[C@H](O)[C@@H]1OP(=O)([O-])[O-].C[C@@H](C(=O)[O-])C(=O)SCCNC(=O)CCNC(=O)[C@H](O)C(C)(C)COP(=O)([O-])OP(=O)([O-])OC[C@H]1O[C@@H](N2C=NC3=C2N=CN=C3N)[C@H](O)[C@@H]1OP(=O)([O-])[O-].C[C@@H](C(=O)[O-])C(=O)SCCNC(=O)CCNC(=O)[C@H](O)C(C)(C)COP(=O)([O-])OP(=O)([O-])OC[C@H]1O[C@@H](N2C=NC3=C2N=CN=C3N)[C@H](O)[C@@H]1OP(=O)([O-])[O-].C[C@@H](C(=O)[O-])C(=O)SCCNC(=O)CCNC(=O)[C@H](O)C(C)(C)COP(=O)([O-])OP(=O)([O-])OC[C@H]1O[C@@H](N2C=NC3=C2N=CN=C3N)[C@H](O)[C@@H]1OP(=O)([O-])[O-].NC(=O)C1=CN([C@@H]2O[C@H](COP(=O)([O-])OP(=O)([O-])OC[C@H]3O[C@@H](N4C=NC5=C4N=CN=C5N)[C@H](OP(=O)([O-])[O-])[C@@H]3O)[C@@H](O)[C@H]2O)C=CC1.NC(=O)C1=CN([C@@H]2O[C@H](COP(=O)([O-])OP(=O)([O-])OC[C@H]3O[C@@H](N4C=NC5=C4N=CN=C5N)[C@H](OP(=O)([O-])[O-])[C@@H]3O)[C@@H](O)[C@H]2O)C=CC1.NC(=O)C1=CN([C@@H]2O[C@H](COP(=O)([O-])OP(=O)([O-])OC[C@H]3O[C@@H](N4C=NC5=C4N=CN=C5N)[C@H](OP(=O)([O-])[O-])[C@@H]3O)[C@@H](O)[C@H]2O)C=CC1.NC(=O)C1=CN([C@@H]2O[C@H](COP(=O)([O-])OP(=O)([O-])OC[C@H]3O[C@@H](N4C=NC5=C4N=CN=C5N)[C@H](OP(=O)([O-])[O-])[C@@H]3O)[C@@H](O)[C@H]2O)C=CC1.NC(=O)C1=CN([C@@H]2O[C@H](COP(=O)([O-])OP(=O)([O-])OC[C@H]3O[C@@H](N4C=NC5=C4N=CN=C5N)[C@H](OP(=O)([O-])[O-])[C@@H]3O)[C@@H](O)[C@H]2O)C=CC1.NC(=O)C1=CN([C@@H]2O[C@H](COP(=O)([O-])OP(=O)([O-])OC[C@H]3O[C@@H](N4C=NC5=C4N=CN=C5N)[C@H](OP(=O)([O-])[O-])[C@@H]3O)[C@@H](O)[C@H]2O)C=CC1.NC(=O)C1=CN([C@@H]2O[C@H](COP(=O)([O-])OP(=O)([O-])OC[C@H]3O[C@@H](N4C=NC5=C4N=CN=C5N)[C@H](OP(=O)([O-])[O-])[C@@H]3O)[C@@H](O)[C@H]2O)C=CC1.NC(=O)C1=CN([C@@H]2O[C@H](COP(=O)([O-])OP(=O)([O-])OC[C@H]3O[C@@H](N4C=NC5=C4N=CN=C5N)[C@H](OP(=O)([O-])[O-])[C@@H]3O)[C@@H](O)[C@H]2O)C=CC1.NC(=O)C1=CN([C@@H]2O[C@H](COP(=O)([O-])OP(=O)([O-])OC[C@H]3O[C@@H](N4C=NC5=C4N=CN=C5N)[C@H](OP(=O)([O-])[O-])[C@@H]3O)[C@@H](O)[C@H]2O)C=CC1.NC(=O)C1=CN([C@@H]2O[C@H](COP(=O)([O-])OP(=O)([O-])OC[C@H]3O[C@@H](N4C=NC5=C4N=CN=C5N)[C@H](OP(=O)([O-])[O-])[C@@H]3O)[C@@H](O)[C@H]2O)C=CC1.NC(=O)C1=CN([C@@H]2O[C@H](COP(=O)([O-])OP(=O)([O-])OC[C@H]3O[C@@H](N4C=NC5=C4N=CN=C5N)[C@H](OP(=O)([O-])[O-])[C@@H]3O)[C@@H](O)[C@H]2O)C=CC1.NC(=O)C1=CN([C@@H]2O[C@H](COP(=O)([O-])OP(=O)([O-])OC[C@H]3O[C@@H](N4C=NC5=C4N=CN=C5N)[C@H](OP(=O)([O-])[O-])[C@@H]3O)[C@@H](O)[C@H]2O)C=CC1.NC(=O)C1=CN([C@@H]2O[C@H](COP(=O)([O-])OP(=O)([O-])OC[C@H]3O[C@@H](N4C=NC5=C4N=CN=C5N)[C@H](OP(=O)([O-])[O-])[C@@H]3O)[C@@H](O)[C@H]2O)C=CC1.NC(=O)C1=CN([C@@H]2O[C@H](COP(=O)([O-])OP(=O)([O-])OC[C@H]3O[C@@H](N4C=NC5=C4N=CN=C5N)[C@H](OP(=O)([O-])[O-])[C@@H]3O)[C@@H](O)[C@H]2O)C=CC1.[H+].[H+].[H+].[H+].[H+].[H+].[H+].[H+].[H+].[H+].[H+].[H+].[H+].[H+].[H+].[H+].[H+].[H+].[H+].[H+].[H+]>>*N[C@@H](COP(=O)([O-])OCC(C)(C)[C@@H](O)C(=O)NCCC(=O)NCCSC(=O)[C@@H](C)C[C@@H](C)C[C@@H](C)C[C@@H](C)C[C@@H](C)C[C@@H](C)C[C@@H](C)CCCCCCCCCCCCCCCC)C(*)=O.O=C=O.O=C=O.O=C=O.O=C=O.O=C=O.O=C=O.O=C=O.NC(=O)C1=CC=C[N+]([C@@H]2O[C@H](COP(=O)([O-])OP(=O)([O-])OC[C@H]3O[C@@H](N4C=NC5=C4N=CN=C5N)[C@H](OP(=O)([O-])[O-])[C@@H]3O)[C@@H](O)[C@H]2O)=C1.NC(=O)C1=CC=C[N+]([C@@H]2O[C@H](COP(=O)([O-])OP(=O)([O-])OC[C@H]3O[C@@H](N4C=NC5=C4N=CN=C5N)[C@H](OP(=O)([O-])[O-])[C@@H]3O)[C@@H](O)[C@H]2O)=C1.NC(=O)C1=CC=C[N+]([C@@H]2O[C@H](COP(=O)([O-])OP(=O)([O-])OC[C@H]3O[C@@H](N4C=NC5=C4N=CN=C5N)[C@H](OP(=O)([O-])[O-])[C@@H]3O)[C@@H](O)[C@H]2O)=C1.NC(=O)C1=CC=C[N+]([C@@H]2O[C@H](COP(=O)([O-])OP(=O)([O-])OC[C@H]3O[C@@H](N4C=NC5=C4N=CN=C5N)[C@H](OP(=O)([O-])[O-])[C@@H]3O)[C@@H](O)[C@H]2O)=C1.NC(=O)C1=CC=C[N+]([C@@H]2O[C@H](COP(=O)([O-])OP(=O)([O-])OC[C@H]3O[C@@H](N4C=NC5=C4N=CN=C5N)[C@H](OP(=O)([O-])[O-])[C@@H]3O)[C@@H](O)[C@H]2O)=C1.NC(=O)C1=CC=C[N+]([C@@H]2O[C@H](COP(=O)([O-])OP(=O)([O-])OC[C@H]3O[C@@H](N4C=NC5=C4N=CN=C5N)[C@H](OP(=O)([O-])[O-])[C@@H]3O)[C@@H](O)[C@H]2O)=C1.NC(=O)C1=CC=C[N+]([C@@H]2O[C@H](COP(=O)([O-])OP(=O)([O-])OC[C@H]3O[C@@H](N4C=NC5=C4N=CN=C5N)[C@H](OP(=O)([O-])[O-])[C@@H]3O)[C@@H](O)[C@H]2O)=C1.NC(=O)C1=CC=C[N+]([C@@H]2O[C@H](COP(=O)([O-])OP(=O)([O-])OC[C@H]3O[C@@H](N4C=NC5=C4N=CN=C5N)[C@H](OP(=O)([O-])[O-])[C@@H]3O)[C@@H](O)[C@H]2O)=C1.NC(=O)C1=CC=C[N+]([C@@H]2O[C@H](COP(=O)([O-])OP(=O)([O-])OC[C@H]3O[C@@H](N4C=NC5=C4N=CN=C5N)[C@H](OP(=O)([O-])[O-])[C@@H]3O)[C@@H](O)[C@H]2O)=C1.NC(=O)C1=CC=C[N+]([C@@H]2O[C@H](COP(=O)([O-])OP(=O)([O-])OC[C@H]3O[C@@H](N4C=NC5=C4N=CN=C5N)[C@H](OP(=O)([O-])[O-])[C@@H]3O)[C@@H](O)[C@H]2O)=C1.NC(=O)C1=CC=C[N+]([C@@H]2O[C@H](COP(=O)([O-])OP(=O)([O-])OC[C@H]3O[C@@H](N4C=NC5=C4N=CN=C5N)[C@H](OP(=O)([O-])[O-])[C@@H]3O)[C@@H](O)[C@H]2O)=C1.NC(=O)C1=CC=C[N+]([C@@H]2O[C@H](COP(=O)([O-])OP(=O)([O-])OC[C@H]3O[C@@H](N4C=NC5=C4N=CN=C5N)[C@H](OP(=O)([O-])[O-])[C@@H]3O)[C@@H](O)[C@H]2O)=C1.NC(=O)C1=CC=C[N+]([C@@H]2O[C@H](COP(=O)([O-])OP(=O)([O-])OC[C@H]3O[C@@H](N4C=NC5=C4N=CN=C5N)[C@H](OP(=O)([O-])[O-])[C@@H]3O)[C@@H](O)[C@H]2O)=C1.NC(=O)C1=CC=C[N+]([C@@H]2O[C@H](COP(=O)([O-])OP(=O)([O-])OC[C@H]3O[C@@H](N4C=NC5=C4N=CN=C5N)[C@H](OP(=O)([O-])[O-])[C@@H]3O)[C@@H](O)[C@H]2O)=C1.CC(C)(COP(=O)([O-])OP(=O)([O-])OC[C@H]1O[C@@H](N2C=NC3=C2N=CN=C3N)[C@H](O)[C@@H]1OP(=O)([O-])[O-])[C@@H](O)C(=O)NCCC(=O)NCCS.CC(C)(COP(=O)([O-])OP(=O)([O-])OC[C@H]1O[C@@H](N2C=NC3=C2N=CN=C3N)[C@H](O)[C@@H]1OP(=O)([O-])[O-])[C@@H](O)C(=O)NCCC(=O)NCCS.CC(C)(COP(=O)([O-])OP(=O)([O-])OC[C@H]1O[C@@H](N2C=NC3=C2N=CN=C3N)[C@H](O)[C@@H]1OP(=O)([O-])[O-])[C@@H](O)C(=O)NCCC(=O)NCCS.CC(C)(COP(=O)([O-])OP(=O)([O-])OC[C@H]1O[C@@H](N2C=NC3=C2N=CN=C3N)[C@H](O)[C@@H]1OP(=O)([O-])[O-])[C@@H](O)C(=O)NCCC(=O)NCCS.CC(C)(COP(=O)([O-])OP(=O)([O-])OC[C@H]1O[C@@H](N2C=NC3=C2N=CN=C3N)[C@H](O)[C@@H]1OP(=O)([O-])[O-])[C@@H](O)C(=O)NCCC(=O)NCCS.CC(C)(COP(=O)([O-])OP(=O)([O-])OC[C@H]1O[C@@H](N2C=NC3=C2N=CN=C3N)[C@H](O)[C@@H]1OP(=O)([O-])[O-])[C@@H](O)C(=O)NCCC(=O)NCCS.CC(C)(COP(=O)([O-])OP(=O)([O-])OC[C@H]1O[C@@H](N2C=NC3=C2N=CN=C3N)[C@H](O)[C@@H]1OP(=O)([O-])[O-])[C@@H](O)C(=O)NCCC(=O)NCCS.[H]O[H].[H]O[H].[H]O[H].[H]O[H].[H]O[H].[H]O[H].[H]O[H]
Status: approved, chemically balanced.

Enzymes curated in Swiss-Prot (5 proteins, 5 organisms):
- Mycobacterium tuberculosis (strain ATCC 25618 / H37Rv): pks2 (P9WQE9; experimental; PMID:11278910)
- Mycobacterium bovis (strain ATCC BAA-935 / AF2122/97): pks2 (Q7TVK8; by similarity)
- Mycobacterium bovis (strain BCG / Pasteur 1173P2): pks2 (A1KQG0; by similarity)
- Mycobacterium tuberculosis (strain ATCC 25177 / H37Ra): pks2 (A5U9F4; by similarity)
- Mycobacterium tuberculosis (strain CDC 1551 / Oshkosh): pks2 (P9WQE8; by similarity)

Literature: PMID:11278910, PMID:17389997, PMID:24028583

Enzyme classification: EC 2.3.1.287, phthioceranic/hydroxyphthioceranic acid synthase
Cross-references: MetaCyc RXN-17202; KEGG R12381
Rhea entry RHEA:58908.
